# Epetirimod esylate (USAN)
KEGG drug D08912

Properties
  Formula: C13H15N5. C2H6O3S
  Exact mass: 351.1365
  Mol weight: 351.43

Efficacy
  Antineoplastic, Antiviral

Cross-references
  CAS: 885483-02-3
  PubChem: 96025595
  ChEBI: 141544
  LigandBox: D08912
